SynGO synapse annotation of Flrt2
GO-CAM causal activity model. Organism: Rattus norvegicus.
Rationale: "We injected lentiviral vectors into the CA1 region of P0 rat pups and imaged P14 secondary apical CA1 dendrites in SR on a structured illumination microscope followed by analysis of dendritic spine density. FLRT2 KD caused a strong, 47.3% decrease in dendritic spine density compared to dendrites from CA1 neurons infected with control lentivirus (Figures 5A and 5B). ... Spine shape was not detectably altered in any of the KD conditions (Figure S6A)". Experimental description: Results: "We injected lentiviral vectors into the CA1 region of P0 rat pups ..." shRNA targeting sequence: FLRT2: GATCCAACTTTCCATCCAC

Annotated activities:
1. activity of Flrt2 [RNAi, confocal microscopy: PMID 29983322]
   part of: regulation of postsynapse assembly (occurs in hippocampal formation) [PMID 29983322]

Gene products: Flrt2